Reaction: Hexadecenoyl-ACP + H2O = ACP + hexadecenoate
Not balanced or not checked.

The same reaction in each source database:
- ModelSEED: H2O + Hexadecenoyl-ACP = ACP + hexadecenoate

Names: fatty-acyl-ACP hydrolase; FA161ACPHi; fatty-acyl-ACP hydrolase ((9Z)-n-C16:1); R_FA161ACPHi; oleoyl-[acyl-carrier-protein] hydrolase
EC numbers: 3.1.2.14 (oleoyl-[acyl-carrier-protein] hydrolase)
Source identifiers: ModelSEED rxn08437, ModelSEED rxn34723
MetaNetX MNXR135800
